Organism: Pediococcus pentosaceus ATCC 25745
Source: RegPrecise 3
Regulator type: Transcription factor
Regulation mode: repressor
Size: 8 genes in 4 operons
Method: comparative genomics reconstruction; positions are relative to the first gene's start codon

Regulated operons:
- nrdH-nrdE-nrdF. Site: GCACAATATATAGTGG at -122 (score 5.3). Genes: nrdH (PEPE_1487): Glutaredoxin-like protein NrdH; nrdE (PEPE_1488): Ribonucleotide reductase of class Ib (aerobic), alpha subunit (EC 1.17.4.1); nrdF (PEPE_1489): Ribonucleotide reductase of class Ib (aerobic), beta subunit (EC 1.17.4.1).
- mntH2-nrdD-nrdG. Site: ATACTATATATTGTAT at -133 (score 5.7). Genes: mntH2 (PEPE_0483): Predicted manganese transport protein; nrdD (PEPE_0484): Ribonucleotide reductase of class III (anaerobic), large subunit (EC 1.17.4.2); nrdG (PEPE_0485): Ribonucleotide reductase of class III (anaerobic), activating protein (EC 1.97.1.4).
- dgk1. Sites: TTTCAAGATATTGTTT at -77 (score 4.1); GTACAATATGTAGTGC at -46 (score 4.4). Genes: dgk1 (PEPE_1437): Deoxyadenosine kinase (EC 2.7.1.76) / Deoxyguanosine kinase (EC 2.7.1.113).
- dgk2. Site: ATACAATATGTTGTGG at -83 (score 5.2). Genes: dgk2 (PEPE_0650): Deoxyadenosine kinase (EC 2.7.1.76) / Deoxyguanosine kinase (EC 2.7.1.113).

Regulon: NrdR regulon
Biological process: Deoxyribonucleotide biosynthesis
Effector: Deoxyribonucleotides
Regulator family: NrdR
Regulator locus tag: PEPE_0691
Regulog: NrdR - Lactobacillaceae
